superpathway of anthocyanin biosynthesis (from pelargonidin 3-O-glucoside)

Source: MetaCyc pathway diagram

Identifier: PWY-5312

Processes:
1. UDP-α-D-glucose + pelargonidin-3-O-β-D-glucoside => UDP + pelargonidin-3,5-di-O-β-D-glucoside
   catalysed by: UDP-D-glucose:delphinidin-3-O-β-D-glucoside 5-O-glucosyltransferase [multifunctional] (inhibited by p-chloromercuribenzoate); anthocyanin 5-O-glucosyltransferase (inhibited by p-chloromercuribenzoate)
2. pelargonidin-3,5-di-O-β-D-glucoside + trans-caffeoyl-CoA => bisdemalonylsalvianin + coenzyme A
   catalysed by: anthocyanidin 3-O-glucoside 6''-O-acyltransferase (inhibited by p-chloromercuribenzoate, N-ethylmaleimide, diethylpyrocarbonate, Al3+, Zn2+)
3. pelargonidin-3-O-β-D-glucoside + trans-caffeoyl-CoA => pelargonidin 3-O-β-D-caffeoylglucoside + coenzyme A
   catalysed by: anthocyanidin 3-O-glucoside 6''-O-acyltransferase (inhibited by Al3+, N-ethylmaleimide, diethylpyrocarbonate, p-chloromercuribenzoate, Zn2+); anthocyanidin glucoside 6''-O-acyltransferase (inhibited by copper sulfate, calcium chloride, zinc dichloride, iron sulfate, p-chloromercuribenzoate)
4. pelargonidin 3-O-β-D-caffeoylglucoside + UDP-α-D-glucose => UDP + bisdemalonylsalvianin
5. bisdemalonylsalvianin + malonyl-CoA => monodemalonylsalvianin + coenzyme A
   catalysed by: anthocyanin 5-O-glucoside-6'''-O-malonyltransferase (inhibited by caffeate, N-ethylmaleimide, 4-coumarate, acetyl-CoA, Hg2+, diethylpyrocarbonate, Cu2+)
6. malonyl-CoA + monodemalonylsalvianin => coenzyme A + salvianin
   catalysed by: anthocyanin 5-O-glucoside-4'''-O-malonyltransferase (inhibited by bisdemalonylsalvianin, caffeate, Cu2+, Hg2+, acetyl-CoA, diethylpyrocarbonate, Cd2+, coenzyme A, N-ethylmaleimide, Zn2+)
7. pelargonidin-3-O-β-D-glucoside + UDP-β-L-rhamnose => UDP + pelargonidin-3-O-rutinoside
   catalysed by: anthocyanidin 3-O- glucoside 6"-O-rhamnosyltransferase (needs or is activated by Mg2+, Mn2+, Co2+) (inhibited by p-chloromercuribenzoate, N-ethylmaleimide)
8. pelargonidin-3-O-rutinoside + UDP-α-D-glucose => UDP + H+ + pelargonidin-3-O-rutinoside-5-O-β-D-glucoside
   catalysed by: anthocyanidin-3-O-rutinoside-5-O-glucosyltransferase (inhibited by Hg2+)
9. H+ + malonyl-CoA + pelargonidin-3-O-β-D-glucoside => coenzyme A + pelargonidin-3-O-(6"-O-malonyl-β-D-glucoside)
   catalysed by: anthocyanidin 3-O-glucoside 6"-O-malonyltransferase; anthocyanidin 3-O-glucoside 6"-O-malonyltransferase (inhibited by N-ethylmaleimide, Cu2+); anthocyanidin 3-O-glucoside-3",6"-O-dimalonyltransferase
10. 4-coumaroyl-CoA + pelargonidin-3-O-β-D-glucoside => pelargonidin 3-O-β-D-p-coumaroylglucoside + coenzyme A
   catalysed by: anthocyanidin 3-O-glucoside 6''-O-acyltransferase (inhibited by p-chloromercuribenzoate, diethylpyrocarbonate, Zn2+, N-ethylmaleimide, Al3+); anthocyanidin glucoside 6''-O-acyltransferase (inhibited by p-chloromercuribenzoate, zinc dichloride, copper sulfate, iron sulfate, calcium chloride, zinc sulfate)
11. UDP-α-D-glucose + pelargonidin-3-O-β-D-glucoside => pelargonidin 3-O-sophoroside + UDP
   catalysed by: anthocyanidin 3-O-glucoside 2''-O-glucosyltransferase
